Type: synthetic organic

Targets:
1. baculoviral IAP repeat containing 2 [BIRC2] (binding; pIC50 7.1; human; PMID 34432979)
2. X-linked inhibitor of apoptosis [XIAP] (binding; pIC50 7.4; human; PMID 34432979)

Ligand: compound 20 [PMID: 34432979]